MNXR154324: Acyl-CoA: diacylglycerol acyltransferase (16:0/16:0/18:3(6Z,9Z,12Z))

Reaction: Triacylglycerol (16:0/16:0/18:3(6Z,9Z,12Z)) (MNXM1094175) + CoA (MNXM727276) = (6Z,9Z,12Z)-octadecatrienoyl-CoA (MNXM1104071) + 1,2-dihexadecanoyl-sn-glycerol (MNXM3132)
Not balanced or not checked.

The same reaction in each source database:
- BiGG ACOADAGAT_PALM_PALM_GLNA_c (Acyl-CoA: diacylglycerol acyltransferase (16:0/16:0/18:3(6Z,9Z,12Z))): Coenzyme A + Triacylglycerol (16:0/16:0/18:3(6Z,9Z,12Z)) = 1,2-Diacyl-sn-glycerol (dihexadecanoyl, n-C16:0) + Gamma-linolenoyl-CoA
